POLE2 (Homo sapiens): relations recorded in Comparative Toxicogenomics Database
Gene-to-gene relations here were derived automatically, often by joining two papers through a shared chemical. They need not mean that one gene acts on the other.

POLE2 has its expression controlled by PIK3CA [PMID 20453058].
POLE2 has its state changed by AQP7 [PMID 11972053, 32406909]; AQP9 [PMID 11972053, 19341753, 32406909]; AS3MT [PMID 28537708, 32406909]; CTSL [PMID 23968587, 32406909]; GSTO1 [PMID 16930657, 32406909]; PNP [PMID 12928150, 19248796, 32406909]; SLCO1B1 [PMID 16479312, 32406909].
POLE2 is affected by (+)-catechin [PMID 24763279]; (-)-epigallocatechin 3-gallate [PMID 22079256]; 17beta-estradiol [PMID 19167446, 25321415, 32145629]; 2,3,7,8-tetrachlorodibenzodioxine [PMID 20106945, 21802500]; 2,3-dimethoxynaphthalene-1,4-dione [PMID 19031421]; 2-methylcholine [PMID 21179406]; 2-palmitoylglycerol [PMID 37199045]; Copper [PMID 20971185]; Dasatinib [PMID 20579391]; Enterolactone [PMID 19167446]; Glyphosate [PMID 31295307]; Lasiocarpine [PMID 32234424]; N(alpha)-methyl-L-tryptophan [PMID 31054353]; Resveratrol [PMID 19167446]; aflatoxin B1 [PMID 21641981]; aflatoxin M1 [PMID 30928695]; all-trans-retinoic acid [PMID 16054129, 21934132, 33167477]; aristolochic acid A [PMID 33212167]; arsenite(3-) [PMID 32406909]; atrazine [PMID 22378314]; azathioprine [PMID 22623647]; benzo[a]pyrene [PMID 17942131, 19770486, 21632981, 21802500, 27901495, 32234424]; benzo[a]pyrene diol epoxide I [PMID 20382639]; bis(2-chloroethyl) sulfide [PMID 25102026]; bisphenol A [PMID 25181051, 29275510, 34947998].
POLE2 is affected by calcitriol [PMID 21592394]; cannabidiol [PMID 36519830]; cisplatin [PMID 21858171]; cobalt dichloride [PMID 19376846]; copper(II) sulfate [PMID 19549813]; coumestrol [PMID 19167446]; cyclosporin A [PMID 17942131, 20106945, 21632981, 25562108]; dicrotophos [PMID 28302478]; dimethylarsinous acid [PMID 20886546]; dioxygen [PMID 26516004]; folic acid [PMID 24657277]; formaldehyde [PMID 23649840]; fragrance [PMID 24768652]; hydrogen peroxide [PMID 12414654]; hydroquinone O-beta-D-glucopyranoside [PMID 17103032]; isobutanol [PMID 29432896]; ivermectin [PMID 32959892]; leflunomide [PMID 28988120]; lucanthone [PMID 21148553]; menadione [PMID 12414654]; methotrexate [PMID 24657277]; methylisothiazolinone [PMID 31629900]; nickel atom [PMID 25583101]; palbociclib [PMID 22869556]; paracetamol [PMID 17585979, 17942131, 22230336, 29067470, 33387578].
POLE2 is affected by phenethyl isothiocyanate [PMID 26678675]; phorbol 13-acetate 12-myristate [PMID 19031421]; picoxystrobin [PMID 33512557]; piroxicam [PMID 21858171]; potassium chromate [PMID 22079256]; quercetin [PMID 21632981]; rotenone [PMID 18191903]; sodium arsenite [PMID 29361514, 34032870]; sunitinib [PMID 31533062]; tert-butyl hydroperoxide [PMID 12414654]; testosterone [PMID 21592394]; thapsigargin [PMID 22378314]; troglitazone [PMID 19140230]; urethane [PMID 28818685]; valproic acid [PMID 25979313].
POLE2 is in a complex with G3BP1.